Pathway figure: Pyroptotic cell death in SARS-CoV-2 infection: revealing its roles during the immunopathogenesis of COVID-19
Paper: Pyroptotic cell death in SARS-CoV-2 infection: revealing its roles during the immunopathogenesis of COVID-19. Man Wang, et al. Int J Biol Sci. 2022;18(15):5827-5848. PMC9576507, F3
Text mining of the figure suggests these Homo sapiens genes: ACE2, POR, NLRP3, NLRC4, AIM2, GSDMD, NLRP1, IL16

Caption: Regulatory mechanisms of pyroptotic cell death during SARS-CoV-2 infection. Pyroptosis has been closely linked with SARS-CoV-2 pathogenesis. SARS-CoV-2 infection coordinates the activation of the pyroptosis pathways through various mechanisms. Once SARS-CoV-2 enters the host cell, the viral genome is released and starts to replicate and manufacture a series of proteins to assemble new virions. Viral NSP6 and ORF3a trigger NLRP3 inflammasome-dependent pyroptosis by impeding the autophagic flux. NSP6 promotes the assembly of NLRP3 inflammasome by inducing K+ efflux. SARS-CoV-2 infection may stimulate the NF-κB signaling pathway, hence driving NLRP3 inflammasome-mediated pyroptosis. Moreover, viral attachment protein S and its S1 subunit facilitate the activation of NLRP3 inflammasome and induce GSDMD-executed pyroptosis in infected cells. These events cause the extravasation of proinflammatory mediators (e.g., IL-1β and IL-18), LDH release and eventually prompt robust immune reactions. S protein also has the ability to motivate NLRC4 and AIM2 inflammasomes, suggesting that it may affect diverse pyroptosis-related signaling cascades. Viral NSP1 and NSP13 inhibit caspase-1 activation, while ORF3a and S1-RBD exert opposite effects. N protein supports the formation of NLRP3 inflammasome, while it antagonizes pyroptotic cell death in host cell by inactivating the pyroptosis executioner GSDMD. Likewise, NSP5 can prevent GSDMD-mediated pyroptosis. Instead, NSP5 actuates the NLRP1/caspase-3/GSDME pathway. It is followed by the formation of GSDME-N pores on the cellular membrane, contributing to lytic cell death and the secretion of proinflammatory cytokines, DAMPs and alarmins. SARS-CoV-2, severe acute respiratory syndrome coronavirus 2; ACE2, angiotensin-converting enzyme 2; ERGIC, endoplasmic reticulum-Golgi intermediate compartment; NSP6, Non-Structural Protein 6; ORF3a, open reading frame 3a; NF-κB, nuclear factor-κB; NLRP3, nucleotide-binding oligomerization domain (NOD)-like receptor (NLR) family, pyrin domain-containing protein 3; ASC, apoptosis-associated speck-like protein containing a caspase recruitment domain; N, nucleocapsid; S, spike; NLRC4, NLR family, caspase activation and recruitment domain (CARD)-containing protein 4; AIM2, absent in melanoma 2; pro-IL-1β; the proform of interleukin-1β; pro-IL-18; the proform of interleukin-18; IL-1β, interleukin-1β; IL-18, interleukin-18; LDH, lactate dehydrogenase; GSDMD, gasdermin D; GSDMD-N, the N-terminal domain of gasdermin D; NSP13, Non-Structural Protein 13; NSP1, Non-Structural Protein 1; S1-RBD, receptor-binding domain in the S1 subunit; NSP5, Non-Structural Protein 5; NLRP1, NLR family, pyrin domain-containing protein 1; pro-IL-16; the proform of interleukin-16; IL-16, interleukin-16; GSDME, gasdermin E; GSDME-N, the N-terminal domain of gasdermin E; DAMPs, damage-associated molecular patterns.
